MNXR154206: Isovaleryl p acyl kinase

Reaction: 3 methylbutanoic acid + ATP = Isovaleryl phosphate + ADP
Not balanced or not checked.
Compounds:
- 3 methylbutanoic acid (MNXM1091853; biggM:3mba)
- ATP (MNXM3; chebi:30616), C10H12N5O13P3, charge -4, SMILES NC1=NC=NC2=C1N=CN2[C@@H]1O[C@H](COP(=O)([O-])OP(=O)([O-])OP(=O)([O-])[O-])[C@@H](O)[C@H]1O
- Isovaleryl phosphate (MNXM1093259; biggM:iv_p)
- ADP (MNXM40333; chebi:456216), C10H12N5O10P2, charge -3, SMILES NC1=NC=NC2=C1N=CN2[C@@H]1O[C@H](COP(=O)([O-])OP(=O)([O-])[O-])[C@@H](O)[C@H]1O

The same reaction in each source database:
- BiGG ACKLEU (Isovaleryl p acyl kinase): ATP C10H12N5O13P3 + 3 methylbutanoic acid = ADP C10H12N5O10P2 + Isovaleryl phosphate
